OptFlux repository model iMA871: Mono- and di-galactosyldiglyceride biosynthesis
Organism: an organism that the file does not name
2 reactions.

1. UDPgalactose:1,2-diacylglycerol 3-beta-D-galactosyltransferase, EC 2.4.1.46
   UDP-galactose + Diacylglycerol <-> Monogalactosyl diglyceride + UDP_C9H14N2O12P2  (cytoplasm)

2. Galactolipid galactosyltransferase, EC 2.4.1.184
   Monogalactosyl diglyceride + UDP-galactose <-> Digalactosyl diglyceride + UDP_C9H14N2O12P2  (cytoplasm)